MNXR144801: Anteisobranched phosphatidylglycerol synthesis

Reaction: Anteisobranched phosphatidylglycerol = 0.0006676 Dianteisoheptadecanoylphosphatidylglycerol + 0.0007215 Dianteisopentadecanoylphosphatidylglycerol
Not balanced or not checked.
Compounds:
- Anteisobranched phosphatidylglycerol (MNXM16089; seedM:cpd16678)
- Dianteisoheptadecanoylphosphatidylglycerol (MNXM5124; seedM:cpd15723)
- Dianteisopentadecanoylphosphatidylglycerol (MNXM5125; seedM:cpd15726)

The same reaction in each source database:
- ModelSEED rxn12470 (Anteisobranched phosphatidylglycerol synthesis): 0.0006676 Dianteisoheptadecanoylphosphatidylglycerol + 0.0007215 Dianteisopentadecanoylphosphatidylglycerol = Anteisobranched phosphatidylglycerol
